Protein lipoylation via exogenous pathway in Plasmodium falciparum (isolate 3D7)

Class: Protein modification

Sub-pathway: protein N(6)-(lipoyl)lysine from lipoate
Step 1 of 2: Lipoate--protein ligase 1, gene LipL1, UniProt Q8IEG9, EC 6.3.1.20
  L-lysyl-[lipoyl-carrier protein] + (R)-lipoate + ATP = N(6)-[(R)-lipoyl]-L-lysyl-[lipoyl-carrier protein] + AMP + diphosphate + H(+) [RHEA:49288] PMID:17244193, PMID:25116855, PMID:28543853
  (R)-dihydrolipoate + L-lysyl-[lipoyl-carrier protein] + ATP = N(6)-[(R)-dihydrolipoyl]-L-lysyl-[lipoyl-carrier protein] + AMP + diphosphate + H(+) [RHEA:72679] PMID:17244193, PMID:25116855
  (R)-dihydrolipoate + ATP + H(+) = N(6)-[(R)-dihydrolipoyl]-5'-AMP + diphosphate [RHEA:72715] PMID:17244193, PMID:25116855
  N(6)-[(R)-dihydrolipoyl]-5'-AMP + L-lysyl-[lipoyl-carrier protein] = N(6)-[(R)-dihydrolipoyl]-L-lysyl-[lipoyl-carrier protein] + AMP + 2 H(+) [RHEA:72719] PMID:17244193, PMID:25116855
  Regulation: Inhibited by the lipoate analog 8-bromo-octanoate (BrO) (PubMed:17244193). Catalytic activity is increased in the presence of Mg(2+) (PubMed:17244193).
  Location: Mitochondrion
  Evidence for the pathway: experimental (PMID:17244193, PMID:25116855)
Step 2 of 2: Lipoate--protein ligase 1, gene LipL1, UniProt Q8IEG9, EC 6.3.1.20
  L-lysyl-[lipoyl-carrier protein] + (R)-lipoate + ATP = N(6)-[(R)-lipoyl]-L-lysyl-[lipoyl-carrier protein] + AMP + diphosphate + H(+) [RHEA:49288] PMID:17244193, PMID:25116855, PMID:28543853
  (R)-dihydrolipoate + L-lysyl-[lipoyl-carrier protein] + ATP = N(6)-[(R)-dihydrolipoyl]-L-lysyl-[lipoyl-carrier protein] + AMP + diphosphate + H(+) [RHEA:72679] PMID:17244193, PMID:25116855
  (R)-dihydrolipoate + ATP + H(+) = N(6)-[(R)-dihydrolipoyl]-5'-AMP + diphosphate [RHEA:72715] PMID:17244193, PMID:25116855
  N(6)-[(R)-dihydrolipoyl]-5'-AMP + L-lysyl-[lipoyl-carrier protein] = N(6)-[(R)-dihydrolipoyl]-L-lysyl-[lipoyl-carrier protein] + AMP + 2 H(+) [RHEA:72719] PMID:17244193, PMID:25116855
  Regulation: Inhibited by the lipoate analog 8-bromo-octanoate (BrO) (PubMed:17244193). Catalytic activity is increased in the presence of Mg(2+) (PubMed:17244193).
  Location: Mitochondrion
  Function: Catalyzes both the ATP-dependent activation of exogenously supplied lipoate to lipoyl-AMP and the transfer of the activated lipoyl onto the lipoyl domains of lipoate-dependent enzymes (PubMed:17244193, PubMed:25116855, PubMed:28543853). In the mitochondrion, functions as a redox switch between two lipoylation routes (PubMed:25116855). Senses the oxidation state of lipoate and determines which downstream enzymes will be lipoylated (PubMed:25116855). In low reducing conditions, uses lipoate in its oxidized ring form to lipoylate glycine cleavage system H-protein GCVH (PubMed:17244193, PubMed:25116855, PubMed:28543853). In high reducing conditions and together with LipL2, uses reduced lipoate (dihydrolipoate) to lipoylate the E2 component of the branched chain alpha-ketoacid dehydrogenase complex BCKDH-E2/BCDH and the E2 component of the alpha-ketoglutarate dehydrogenase complex KDH. LipL1 is responsible for catalysing the activation of lipoate, forming lipoyl-AMP while LipL2 is required but is not capable of catalyzing this reaction (PubMed:17244193, PubMed:25116855).
  Evidence for the pathway: experimental (PMID:17244193, PMID:25116855)
